References for The Non-selective Cation Channel-2 (NSCC2) Family (TC 1.A.15)

Egido, W., V. Castrejón, B. Antón, and M. Martínez. (2008). Maitotoxin induces two dose-dependent conductances in Xenopus oocytes. Comparison with nystatin effects as a pore inductor. Toxicon. 51: 797-812. 18255116 18255116
Bihler, H., C.L. Slayman, and A. Bertl. (1998). NSC1: a novel high-current inward rectifier for cations in the plasma membrane of Saccharomyces cerevisiae. FEBS Lett. 432: 59-64. 9710251
Estacion, M., H. B. Nguyen and J.J. Gargus (1996). Calcium is permeable through a maitotoxin-activated nonselective cation channel in mouse L cells. Am. J. Physiol. 270: C1145-C1152.
Fantino, E., D. Church, U. Bengtsson and J.J. Gargus (1997). Mammalian gene encoding growth factor-activated cation channel is homologue to yeast microsomal protein SEC62 and maps to human chromosome 3. J. Gen. Physiol. 110: 44a.
Frace, A.M. and J.J. Gargus (1989). Activation of single-channel currents in mouse fibroblasts by platelet-derived growth factor. Proc. Natl. Acad. Sci. USA 86: 2511-2515.
Gargus, J.J., A.M. Frace and F. Jung (1993). The role of a PDGF-activated nonselective cation channel in the proliferative response. In "Nonselective cation channels: pharmacology, physiology and biophysics" (D. Siemen and J. Hescheler, eds.), Birkhäuser Verlag, Basel, Switzerland, pp. 289-295.
Jung, F., S. Selvaraj and J.J. Gargus (1992). Blockers of platelet-derived growth factor-activated nonselective cation channel inhibit cell proliferation. Am. J. Physiol. 262: C1464-C1470.
Lakkaraju, A.K., R. Thankappan, C. Mary, J.L. Garrison, J. Taunton, and K. Strub. (2012). Efficient secretion of small proteins in mammalian cells relies on Sec62-dependent posttranslational translocation. Mol. Biol. Cell 23: 2712-2722.
Lyman, S.K. and R. Schekman. (1997). Binding of secretory precursor polypeptides to a translocon subcomplex is regulated by BiP. Cell 88: 85-96.